Possible Homo sapiens genes, matched automatically to the figure's text: FOS, FOSB, MAPK11, MAP2K3, CSNK2A2, MAP2K7, CSNK2B, MAP2K6, MAPK12, FOSL1, MAPK8, CHUK, MAPK13, JUN, MAPK10, CSNK2A1, MAPK14, IKBKG, MAP2K5, JUND, MAPK1, MAPK3, IKBKB, MAPK9, MAP2K4, FOSL2, JUNB

Caption: Extra-cellular signals, e.g. growth factors, and stress, e.g. UVR, respectively, stimulate a protein kinase cascade ultimately activating MAPKs and directing their nuclear translocation. The MAPK family comprises extra-cellular signal activated protein kinase (ERK) and stress activated protein kinases (SAPKs) which are preferentially activated by physiological or stress stimuli, respectively. Nuclear MAPKs phosphorylate and increase the action of transription factors, e.g. c-Jun, resulting in gene expression changes. (B) The NF-κB pathway: The trancription factor NF-κB is sequestered and inactivated by association with the inhibitor of κB (I-κB) in the cytosol. In response to, e.g. cytokines or UVR, the I–κB kinase (IKK) and, in conjunction with p38, casein kinase 2 (CK2), respectively, phosphorylate I–κB at different serine/threonine residues targeting it for degradation. This releases NF–κB to enter the nucleus and to regulate gene expression. MAPKKK: MAPK kinase kinase; MAPKK: MAPK kinase; MAPK: MAP kinase.
Paper: Supreme EnLIGHTenment: Damage Recognition and Signaling in the Mammalian UV Response. Peter Herrlich, et al. Mol Cell. ;29(3):279-290. PMC2714880, F3
Pathway figure: Supreme EnLIGHTenment: Damage Recognition and Signaling in the Mammalian UV Response
